stmn4 (ZFIN:ZDB-GENE-040426-2732)
GO-CAM causal activity model. Organism: Danio rerio.

Annotated activities:
- stmn4 acts causally upstream of or within regulation of neuron differentiation [mutant phenotype: PMID 27819330]
- stmn4 acts causally upstream of or within regulation of cell cycle G2/M phase transition [mutant phenotype: PMID 27819330]
Other statements:
- stmn4 (located in Golgi apparatus) [direct assay: PMID 27819330]